ModelSEED biochemistry: compounds

(2S,3R)-2,3-dihydroxy-5-oxohexanedioate (cpd34416): formula C6H6O7, charge -2, mass 190.109; SMILES O=C([O-])C(=O)C[C@@H](O)[C@H](O)C(=O)[O-]; InChIKey QUURPCHWPQNNGL-FONMRSAGSA-L; synonyms (2S,3R)-dihydroxy-5-oxohexanedioate; 2-keto-D-threo-4,5-dihydroxyadipate; 3-deoxy-(D)-threo-2-hexulosarate; 3-deoxy-D-threo-hex-2-ulosarate; MetaCyc CPD-17670; ChEBI 78267; reaction: D-Mucic acid => H2O + (2S,3R)-2,3-dihydroxy-5-oxohexanedioate (rxn41699)
Ins-1-P-6-Man-beta1-2-Ins-1-P-Cer(t18:0/2,3-OH-24:0) (cpd34417): formula C60H115NO27P2, charge -2, mass 1344.506; SMILES CCCCCCCCCCCCCCCCCCCCC[C@@H](O)[C@H](O)C(=O)N[C@@H](COP(=O)([O-])O[C@@H]1[C@H](O)[C@H](O)[C@@H](O)[C@H](O)[C@H]1OC1O[C@H](COP(=O)([O-])O[C@@H]2[C@H](O)[C@H](O)[C@@H](O)[C@H](O)[C@H]2O)[C@@H](O)[C@H](O)[C@@H]1O)[C@H](O)[C@H](O)CCCCCCCCCCCCCC; InChIKey WIOUEBUIPRZJNK-CPADTJKJSA-L; synonyms M(IP)2C-4 (C24); M(IP)2C-D (C24); inositol phosphomannosylinositol phosphoceramide D (18:0/24:0); inositol phosphomannosylinositol phosphoceramide D (C24); MetaCyc CPD-16371
2,4-dichlorobenzaldehyde (cpd34418): formula C7H4Cl2O, charge 0, mass 175.014; SMILES O=Cc1ccc(Cl)cc1Cl; InChIKey YSFBEAASFUWWHU-UHFFFAOYSA-N; MetaCyc CPD-19227
4,6-dinitrohexanoate (cpd34419): formula C6H8N2O6, charge -2, mass 205.147; SMILES O=C([O-])CC[C-](CC[N+](=O)[O-])[N+](=O)[O-]; InChIKey RFUCNUVSOZBBSJ-UHFFFAOYSA-M; MetaCyc CPD-17571; reaction: H2O + 2,4-dinitrocyclohexan-1-one => 4,6-dinitrohexanoate (rxn42524)
2,2,2,2'-tetra-fluoroacetophenone (cpd34421): formula C8H4F4O, charge 0, mass 192.113; SMILES O=C(c1ccccc1F)C(F)(F)F; InChIKey NVSKOJZXIQFFBQ-UHFFFAOYSA-N; synonyms tetraFA; MetaCyc CPD-19222
anthramycin (cpd34422): formula C16H17N3O4, charge 0, mass 315.328; SMILES Cc1ccc2c(c1O)NC(O)C1CC(/C=C/C(N)=O)=CN1C2=O; InChIKey VGQOVCHZGQWAOI-HWKANZROSA-N; MetaCyc CPD-18441
11-hydroxytigecycline (cpd34424): formula C29H40N5O9, charge 1, mass 602.663; SMILES CN(C)c1cc(NC(=O)C[NH2+]C(C)(C)C)c(O)c2c1C[C@H]1C[C@H]3[C@H]([NH+](C)C)C([O-])=C(C(N)=O)C(=O)[C@@]3(O)C(=O)[C@@]1(O)C2=O; InChIKey RKNGHEJZSVXSDR-GAABGNNBSA-O; synonyms 11a-hydroxytigecycline; MetaCyc CPD-19261; ChEBI 142709; reaction: NADPH + O2 + H+ + GAR 936 => H2O + NADP + 11-hydroxytigecycline (rxn41600)
aldehydo-L-gulose (cpd34425): formula C6H12O6, charge 0, mass 180.157; SMILES O=C[C@@H](O)[C@@H](O)[C@H](O)[C@@H](O)CO; InChIKey GZCGUPFRVQAUEE-JGWLITMVSA-N; MetaCyc CPD-15626
2-O-(3'-hydroxy)phytanyl-3-O-phytanyl-sn-glycerol-1-phospho-3''-sn-glycerol (cpd34426): formula C46H94O9P, charge -1, mass 822.217; SMILES CC(C)CCC[C@@H](C)CCC[C@@H](C)CCC[C@@H](C)CCOC[C@@H](COP(=O)([O-])OC[C@H](O)CO)OCC[C@](C)(O)CCC[C@H](C)CCC[C@H](C)CCCC(C)C; InChIKey BIVFMXPCWMONSY-XHQCNPPWSA-M; MetaCyc CPD-19662
(S)-benzyl 2-amino-3-(4-hydroxyphenyl)propanoate (cpd34427): formula C16H18NO3, charge 1, mass 272.323; SMILES [NH3+][C@@H](Cc1ccc(O)cc1)C(=O)OCc1ccccc1; InChIKey BVCTWRNVKLXEQC-HNNXBMFYSA-O; synonyms L-tyrosine benzyl ester; MetaCyc CPD-19544
Hemicholinium-3 (cpd34428): formula C24H34N2O4, charge 2, mass 414.544; SMILES C[N+]1(C)CCOC(O)(c2ccc(-c3ccc(C4(O)C[N+](C)(C)CCO4)cc3)cc2)C1; InChIKey JIWUESGGKYLPPG-UHFFFAOYSA-N; synonyms hemicholine; MetaCyc CPD-19129
FADH (cpd34429): formula C27H32N9O15P2, charge -2, mass 784.549; SMILES Cc1cc2c(cc1C)N(C[C@H](O)[C@H](O)[C@H](O)COP(=O)([O-])OP(=O)([O-])OC[C@H]1O[C@@H](n3cnc4c(N)ncnc43)[C@H](O)[C@@H]1O)c1[nH]c(=O)[nH]c(=O)c1[N]2; InChIKey KKQJCLIXDLBMNI-UYBVJOGSSA-L; synonyms flavin adenine dinucleotide semiquinone; MetaCyc FADH
GlcNAc-1,6-anhydro-MurNAc-(L-alanyl-gamma-D-glutamyl-meso-2,6-diaminopimeloyl-D-alanyl-D-alanine) pentapeptide (cpd34430): formula C40H61N8O21R, charge -2; SMILES *O[C@H]1[C@H](O)[C@@H](NC(C)=O)[C@H](O[C@@H]2C3COC(O3)[C@H](NC(C)=O)[C@H]2O[C@H](C)C(=O)N[C@@H](C)C(=O)N[C@H](CCC(=O)N[C@@H](CCC[C@@H]([NH3+])C(=O)[O-])C(=O)N[C@H](C)C(=O)N[C@H](C)C(=O)[O-])C(=O)[O-])O[C@@H]1CO; synonyms GlcNAc-1,6-anhydro-MurNAc-pentapeptide; a mature peptidoglycan with (L-alanyl-gamma-D-glutamyl-meso-2,6-diaminopimeloyl-D-alanyl-D-alanine) pentapeptide; MetaCyc CPD-17985; reaction: CPD-17927 <=> H+ + Bactoprenyl diphosphate + GlcNAc-1,6-anhydro-MurNAc-(L-alanyl-gamma-D-glutamyl-meso-2,6-diaminopimeloyl-D-alanyl-D-alanine) pentapeptide (rxn45778)
2,3-O-diphytanyl-sn-glycero-1-phospho-(N-acetyl-alpha-D-glucosaminyl)-myo-inositol (cpd34431): formula C57H111NO16P, charge -1, mass 1097.475; SMILES CC(=O)N[C@@H]1[C@@H](O[C@@H]2[C@H](O)[C@@H](O)[C@H](O)[C@@H](O)[C@@H]2OP(=O)([O-])OC[C@H](COCC[C@H](C)CCC[C@H](C)CCC[C@H](C)CCCC(C)C)OCC[C@H](C)CCC[C@H](C)CCC[C@H](C)CCCC(C)C)O[C@H](CO)[C@@H](O)[C@H]1O; InChIKey LYHPPUKKSPCPMA-WLZXSAQFSA-M; synonyms 2,3-bis-O-phytanyl-sn-glycero-1-phospho-1'-(2'-O-N-acetyl-alpha-D-glucosaminyl)-myo-inositol; N-acetyl-alpha-D-glucosaminyl archaetidyl-myo-inositol; MetaCyc CPD-19669
rubradirin (cpd34436): formula C48H45N4O20, charge -1, mass 996.89; SMILES COc1ccc2c(=O)c(NC(=O)c3cc(O[C@@H]4C[C@](C)([N+](=O)[O-])[C@@H](OC)[C@@H](C)O4)c(O)c(C(=O)O[C@H]4[C@H](O)C(=O)[C@]5(C)CNC6=C(O5)C(=O)c5c(cc(C)c(O)c5C(=O)/C(C)=C/[C@@H]4C)C6=O)n3)c([O-])oc2c1; InChIKey HZJYMSYXRSCXPH-OYVVDVHASA-M; MetaCyc CPD-16432
2,4-dibromo-6-(3-bromo-4-hydroxyphenyl)phenol (cpd34437): formula C12H7Br3O2, charge 0, mass 422.898; SMILES Oc1ccc(-c2cc(Br)cc(Br)c2O)cc1Br; InChIKey YESCGLKAXGFTBH-UHFFFAOYSA-N; MetaCyc CPD-20583
tigloyl-pyrrothine (cpd34438): formula C11H12N2O2S2, charge 0, mass 268.348; SMILES C/C=C(\C)C(=O)Nc1c2sscc-2n(C)c1=O; InChIKey PORQOSQSJUEYRC-GQCTYLIASA-N; MetaCyc CPD-17964
3-methylbutanol-N-acetyl-L-cysteine (cpd34439): formula C10H18NO4S, charge -1, mass 248.316; SMILES CC(=O)N[C@@H](CSC(C)(C)CCO)C(=O)[O-]; InChIKey BSYLNYYWBAWJCH-QMMMGPOBSA-M; synonyms N-acetylfelinine; MetaCyc CPD-21346; reaction: Acetyl-CoA + S-(4-hydroxy-1-methylpentanyl)-L-cysteine <=> CoA + H+ + 3-methylbutanol-N-acetyl-L-cysteine (rxn42919)
JH 0 (cpd34440): formula C19H32O3, charge 0, mass 308.46; SMILES CC/C(=C\C(=O)OC)CC/C=C(\CC)CC[C@H]1O[C@@]1(C)CC; InChIKey FRROOOIUKQMBKW-WCLJNEPASA-N; synonyms juvenile hormone 0; methyl (2E,6E)-10R,11S-(oxiranyl)-3,7-diethyl-11-methyl-2,6-tridecadienoate; MetaCyc CPD-17898
(2E)-3-methylhex-2-enoate (cpd34443): formula C7H11O2, charge -1, mass 127.163; SMILES CCC/C(C)=C/C(=O)[O-]; InChIKey NTWSIWWJPQHFTO-AATRIKPKSA-M; synonyms trans-3-methyl-2-hexenoic acid; MetaCyc CPD-21073; ChEBI 143558; reaction: H2O + Nalpha-[(2E)-3-methylhex-2-enoyl]-L-glutamine <=> L-Glutamine + (2E)-3-methylhex-2-enoate (rxn45554)
1-phosphohistidine (cpd34444): formula C6H8N3O5P, charge -2, mass 233.12; SMILES [NH3+][C@@H](Cc1cncn1P(=O)([O-])[O-])C(=O)[O-]; InChIKey VOHVXLVXSYAFOA-YFKPBYRVSA-L; synonyms N(pros)-phospho-L-histidine; Npi-phospho-L-histidine; MetaCyc CPD-18513
melleolide (cpd34447): formula C23H28O6, charge 0, mass 400.471; SMILES Cc1cc(O)cc(O)c1C(=O)O[C@@H]1C[C@]2(C)[C@H]3CC(C)(C)C[C@H]3C=C(C=O)[C@]12O; InChIKey SJZRUQOYQZRISL-IDOJSZHESA-N; MetaCyc CPD-20200
3-bromo-5-(2,4-dibromo-6-hydroxyphenoxy)benzene-1,2-diol (cpd34448): formula C12H7Br3O4, charge 0, mass 454.897; SMILES Oc1cc(Oc2c(O)cc(Br)cc2Br)cc(Br)c1O; InChIKey OSEUKBRRZPIOHX-UHFFFAOYSA-N; MetaCyc CPD-20595; reaction: O2 + 3 H+ + 4 Reduced-ferredoxins + 2 3,5-dibromobenzene-1,2-diol <=> 2 H2O + HBr + 4 Oxidized-ferredoxins + 3-bromo-5-(2,4-dibromo-6-hydroxyphenoxy)benzene-1,2-diol (rxn47307)
megalomicin C2 (cpd34452): formula C49H88N2O17, charge 2, mass 977.237; SMILES CCC(=O)O[C@H]1[C@H](C)O[C@@H](O[C@H]2[C@H](C)[C@@H](O[C@H]3O[C@@H](C)C[C@@H]([NH+](C)C)[C@@H]3O)[C@](C)(O[C@H]3C[C@@H]([NH+](C)C)[C@@H](O)[C@H](C)O3)C[C@@H](C)C(=O)[C@H](C)[C@@H](O)[C@](C)(O)[C@@H](CC)OC(=O)[C@@H]2C)C[C@@]1(C)OC(C)=O; InChIKey UAXBWJGWBJFVPK-YNFQSXHZSA-P; synonyms megalomycin C2; MetaCyc CPD-14690
alpha-D-glucopyranose-(1->4)-beta-D-fructopyranose (cpd34454): formula C12H22O11, charge 0, mass 342.299; SMILES OC[C@H]1O[C@H](O[C@@H]2[C@H](O)CO[C@](O)(CO)[C@H]2O)[C@H](O)[C@@H](O)[C@@H]1O; InChIKey NBGXQZRRLOGAJF-HFZVAGMNSA-N; synonyms beta-maltulose; MetaCyc CPD-15714
2-O-acetyl-3-O-trans-(p-coumaroyl)-meso-tartarate (cpd34458): formula C15H12O9, charge -2, mass 336.254; SMILES CC(=O)O[C@@H](C(=O)[O-])[C@H](OC(=O)/C=C/c1ccc(O)cc1)C(=O)[O-]; InChIKey AILCSCQIQZTQJR-GPEUJJIWSA-L; synonyms 2-O-acetyl-3-O-trans-coutarate; MetaCyc CPD-16579; reaction: Acetyl-CoA + (2R,3S)-trans-coutarate <=> CoA + 2-O-acetyl-3-O-trans-(p-coumaroyl)-meso-tartarate (rxn47710)
methotrexate di-L-glutamate (cpd34459): formula C25H26N9O8-3, charge -3, mass 580.536; SMILES CN(Cc1cnc2nc(N)nc(N)c2n1)c1ccc(C(=O)N[C@@H](CCC(=O)N[C@@H](CCC(=O)[O-])C(=O)[O-])C(=O)[O-])cc1; InChIKey PIHMDTSRKDVWKE-HOTGVXAUSA-K; MetaCyc CPD-21138
1,4-diketo-2-naphthoyl-CoA (cpd34460): formula C32H36N7O19P3S, charge -4, mass 947.653; SMILES CC(C)(COP(=O)([O-])OP(=O)([O-])OC[C@H]1O[C@@H](n2cnc3c(N)ncnc32)[C@H](O)[C@@H]1OP(=O)([O-])[O-])[C@@H](O)C(=O)NCCC(=O)NCCSC(=O)C1=CC(=O)c2ccccc2C1=O; InChIKey KRTWUKMEBIWAFS-HSJNEKGZSA-J; MetaCyc CPD-18335
(7Z)-hexadec-7-enoate (cpd34461): formula C16H29O2, charge -1, mass 253.404; SMILES CCCCCCCC/C=C\CCCCCC(=O)[O-]; InChIKey PJHOFUXBXJNUAC-KTKRTIGZSA-M; synonyms (7Z)-hexadecenoate; (7Z)-hexadecenoic acid; cis-7-hexadecenoic acid; MetaCyc CPD-17289
(R)-6-O-methylnorlaudanosoline (cpd34462): formula C17H20NO4, charge 1, mass 302.349; SMILES COc1cc(C[C@H]2[NH2+]CCc3cc(O)c(O)cc32)ccc1O; InChIKey GOIJDLAWUUTOIP-CYBMUJFWSA-O; synonyms (R)-6'-O-methylnorlaudanosoline; (R)-6'-O-methyltetrahydropapaveroline; (R)-6-O-methyltetrahydropapaveroline; MetaCyc CPD-21516
(2R,4R,6R,8R)-2,4,6,8-tetramethyloctacosanoate (cpd34465): formula C32H63O2, charge -1, mass 479.848; SMILES CCCCCCCCCCCCCCCCCCCC[C@@H](C)C[C@@H](C)C[C@@H](C)C[C@@H](C)C(=O)[O-]; InChIKey QFTGBKLLECAONU-OMRVPHBLSA-M; synonyms (2R,4R,6R,8R)-2,4,6,8-tetramethyloctacosanoic acid; C32 mycocerosate; C32 mycocerosic acid; MetaCyc CPD-18570
(+)-alpha-amorphene (cpd34467): formula C15H24, charge 0, mass 204.355; SMILES CC1=C[C@@H]2[C@H](CC1)C(C)=CC[C@@H]2C(C)C; InChIKey QMAYBMKBYCGXDH-KFWWJZLASA-N; synonyms (1R,4aS,8aR)-4,7-dimethyl-1-(propan-2-yl)-1,2,4a,5,6,8a-hexahydronaphthalene; zizanene; MetaCyc CPD-20214; reaction: Farnesyldiphosphate => PPi + (+)-alpha-amorphene (rxn48009)
19-hydroxy-1,1,1-trifluoro-10(Z)-nonadecen-2-one (cpd34469): formula C19H33F3O2, charge 0, mass 350.464; SMILES O=C(CCCCCC/C=C\CCCCCCCCO)CC(F)(F)F; InChIKey MRWIAFJLUOHGPO-IWQZZHSRSA-N; MetaCyc CPD-19611
(R)-norprotosinomenine (cpd34470): formula C18H22NO4, charge 1, mass 316.376; SMILES COc1cc(C[C@H]2[NH2+]CCc3cc(OC)c(O)cc32)ccc1O; InChIKey WQTCGADWPORGNB-CQSZACIVSA-O; MetaCyc CPD-21508
(E)-nithiazine (cpd34472): formula C5H8N2O2S, charge 0, mass 160.19; SMILES O=C([O-])[NH+]=C1NCCCS1; InChIKey SACOUNYCLOIUNQ-UHFFFAOYSA-N; MetaCyc CPD-20987
1,1'-distyrylpyrylethan (cpd34474): formula C28H21O10, charge -1, mass 516.46; SMILES CC(c1c([O-])cc(/C=C/c2ccc(O)c(O)c2)oc1=O)c1c(O)cc(/C=C/c2ccc(O)c(O)c2)oc1=O; InChIKey AVRSGNZNZIKDCF-YPCIICBESA-M; MetaCyc CPD-20623
alpha-D-galactosyl-(1->3)-[alpha-L-fucosyl(1->2)]-D-galactose (cpd34475): formula C18H32O15, charge 0, mass 488.442; SMILES C[C@@H]1O[C@H](O[C@H]2C(O)O[C@H](CO)[C@H](O)[C@@H]2O[C@H]2O[C@H](CO)[C@H](O)[C@H](O)[C@H]2O)[C@@H](O)[C@@H](O)[C@@H]1O; InChIKey XNBZPOHDTUWNMW-PZXCPTAESA-N; MetaCyc CPD-19701; reaction: H2O + Galactosyl-fucosyl-galactosyl-R <=> Alcohols + alpha-D-galactosyl-(1->3)-[alpha-L-fucosyl(1->2)]-D-galactose (rxn42204)
2-methyldiplopterol (cpd34476): formula C31H54O, charge 0, mass 442.767; SMILES CC1CC(C)(C)[C@@H]2CC[C@]3(C)[C@H](CC[C@@H]4[C@@]5(C)CC[C@H](C(C)(C)O)[C@@H]5CC[C@]43C)[C@@]2(C)C1; InChIKey LVYYDGVGABMKTF-LQARYLMDSA-N; MetaCyc CPD-14518; reaction: L-Methionine + 5'-Deoxyadenosine + cob(III)alamin + 2-methyldiplopterol => S-Adenosyl-L-methionine + 22-Hopanol + Methylcobalamin (rxn45485)